MNXR157444: Ferripyoverdine complex formation

Reaction: Ferrypyoverdine (MNXM1092972) = Pyoverdine (MNXM1094077) + Fe(3+) (MNXM1370984)
Not balanced or not checked.
Compounds:
- Ferrypyoverdine (MNXM1092972; biggM:fe3pyovd)
- Pyoverdine (MNXM1094077; biggM:pyovd)
- Fe(3+) (MNXM1370984; chebi:29034), Fe, charge 3, SMILES [Fe+3]

The same reaction in each source database:
- BiGG FE3PYOVDL (Ferripyoverdine complex formation): Ferrypyoverdine = Iron (Fe3+) + Pyoverdine
